Cadmium Chloride
Chlorocebus aethiops, Comparative Toxicogenomics Database, MeSH D019256

Cadmium Chloride results in increased expression of mRNA:
- DNAJB1, HSP90AA1, HSPA1A, HSPD1, HSPE1, MT2A (PMID 11985888)

Cadmium Chloride results in decreased expression of mRNA:
- SOD3 (PMID 21881231)

Cadmium Chloride results in decreased expression of protein:
- SOD3 (PMID 21881231)

Interactions in context:
- Acetylcysteine inhibits the reaction [Cadmium Chloride results in decreased expression of SOD3 mRNA] (PMID 21881231)
- Acetylcysteine inhibits the reaction [Cadmium Chloride results in decreased expression of SOD3 protein] (PMID 21881231)

Effects on cell and tissue processes:
- Acetylcysteine inhibits the reaction [Cadmium Chloride results in increased cell death], in COS Cells (PMID 21881231)
- Cadmium Chloride results in increased cell death, in COS Cells (PMID 21881231)
- Cadmium Chloride results in increased reactive oxygen species metabolic process, in COS Cells (PMID 21881231)
